Metabolic fluxes upon different carbon sources
The metabolism beyond programmed cell death in yeast. Julia Ring, et al. Exp Cell Res. 2012 Jul 1;318(11):1193-1200. PMC3396845, Fig. 1

Schematic representation of metabolic fluxes upon different carbon sources. Glucose uptake results in fermentation processes via activation of high efficient Pyk1p and thus a rapid turnover of phosphoenolpyruvate (PEP). Inhibition of the pentose phosphate pathway by triose phosphate isomerase causes an increase in NADP+, but not in NADPH. High glucose activates Adh1/3/4/5p which forces the formation of ethanol upon fermentation processes. Additionally, glucose represses Adh2p and thus inhibits the vice-versa production of acetaldehyde from ethanol. Ethanol, galactose and glycerol stimulate expression of the less active Pyk2p, which furthermore enhances intracellular levels of PEP. Enhanced PEP leads to an activation of the PPP, increases respiratory metabolism via pyruvate and acetyl-CoA intermediates. Malate is converted to pyruvate by mitochondrial Mae1p and thereby reductive NADPH is synthesized. Upon strict carbon starvation metabolic fluxes are restricted. At the same time, stress response mechanisms and autophagy are induced, which ultimately results in longevity. Factors and processes involved in the promotion of cell death or exerting pro-survival functions are marked in red and green, respectively. Abbreviations: Ac-CoA, acetyl coenzyme A; GAP, glyceraldehyde 3-phosphate; Gal1P, galactose 1-phosphate; G1P, glucose 1-phosphate; G6P, glucose 6-phosphate; Gly3P, glycerol 3-phosphate; GSH, glutathione; NADP, nicotinamide adenine dinucleotide phosphate; PEP, phosphoenolpyruvate; PPP, pentose phosphate pathway; ROS, reactive oxygen species; TCA, tricarboxylic acid cycle.
